GDP-6-deoxy-D-altro-heptose biosynthesis

4 reactions in ModelSEED biochemistry, ordered through shared intermediates.

1. GDP-manno-heptose 4,6-dehydratase (rxn45682): GDP-D-glycero-alpha-D-manno-heptose => H2O + GDP-4-oxo,6-deoxy-D-lyxo-heptose. dG'0 -12.7 +/- 0.5 kcal/mol (eQuilibrator)
2. unnamed reaction (rxn44380): H+ + NADH-P-OR-NOP + GDP-4-oxo,6-deoxy-D-lyxo-heptose <=> NAD-P-OR-NOP + GDP-6-deoxy-D-manno-heptose
3. unnamed reaction (rxn42015): NADPH + H+ + GDP-6-deoxy-4-keto-D-arabino-heptose <=> NADP + GDP-6-deoxy-D-altro-heptose. dG'0 -2.2 +/- 0.4 kcal/mol (eQuilibrator)
4. unnamed reaction (rxn44393): GDP-4-oxo,6-deoxy-D-lyxo-heptose <=> GDP-6-deoxy-4-keto-D-arabino-heptose. dG'0 0.0 +/- 0.0 kcal/mol (eQuilibrator)

Classes: GDP-sugar Biosynthesis; Sugar Nucleotide Biosynthesis; Sugar Biosynthesis; Carbohydrate Biosynthesis

Contains: GDP-6-deoxy-D-manno-heptose biosynthesis